# PdxR - Listeriaceae

Organism: Listeriaceae
Source: RegPrecise 3
Regulator type: Transcription factor
Genomes: Listeria monocytogenes EGD-e (3 genes); Listeria innocua Clip11262 (3 genes); Listeria welshimeri serovar 6b str. SLCC5334 (3 genes); Listeria seeligeri serovar 1/2b str. SLCC3954 (3 genes)
Most common sites: AATTGGATG-(10)-CATCCAATT

Regulated gene orthologs, most conserved first:
- pdxR (Predicted transcriptional regulator of pyridoxine metabolism, GntR family): 4 of 4 genomes (lmo2100, lin2204, lwe2121, lse_2090)
- pdxS (Pyridoxine biosynthesis glutamine amidotransferase, synthase subunit (EC 2.4.2.-)): 4 of 4 genomes (lmo2101, lin2205, lwe2122, lse_2091)
- pdxT (Pyridoxine biosynthesis glutamine amidotransferase, glutaminase subunit (EC 2.4.2.-)): 4 of 4 genomes (lmo2102, lin2206, lwe2123, lse_2092)

Biological process: Pyridoxine biosynthesis
Effector: Pyridoxal-5-phosphate
Regulator family: GntR/MocR
